Curated chemical-gene interactions, Comparative Toxicogenomics Database
Organism: Mus musculus

Effects on cell and tissue processes:
- the compound affects nucleolus organization, in Liver, Hepatocytes (PMID 16671572)
- the compound results in increased positive regulation of antimicrobial humoral response, in Spleen (PMID 1755708)
- the compound results in increased positive regulation of cellular extravasation, in Abdominal Cavity (PMID 1755708)
- the compound results in increased positive regulation of leukocyte mediated cytotoxicity, in Spleen (PMID 1755708)
- the compound affects regulation of translation, in Liver, Hepatocytes (PMID 16671572)

Compound: zosterin (MeSH C070927)
